OPA1 (optic atrophy 1 (autosomal dominant))
Signalling relations curated in SPIKE. Organism: Homo sapiens.

Interacts with: PTP4A3 (Y2H) [PMID 17145710, 17353931]